nevadensin biosynthesis (MetaCyc pathway; reactions matched in BKMS-react)

-  (EC 2.1.1): S-adenosyl-L-methionine + pilosin = H+ + S-adenosyl-L-homocysteine + nevadensin
   note: natural substrates
   ids: MetaCyc RXN-14635
-  (EC 2.1.1): S-adenosyl-L-methionine + 8-hydroxy-salvigenin = H+ + S-adenosyl-L-homocysteine + gardenin B
   note: natural substrates
   ids: MetaCyc RXN-14639
-  (EC 1.14.11): gardenin B + 2-oxoglutarate + dioxygen = nevadensin + formaldehyde + succinate + CO2
   note: natural substrates
   ids: MetaCyc RXN-14655
-  (EC 1.14.11): 8-hydroxy-salvigenin + 2-oxoglutarate + dioxygen = pilosin + formaldehyde + succinate + CO2
   note: natural substrates
   ids: MetaCyc RXN-14656
- no enzyme assigned: salvigenin = 8-hydroxy-salvigenin
   note: The oxygen donor for this hypothetical reaction is not known.; natural substrates
   ids: MetaCyc RXN-14657
Gene names in square brackets are Swiss-Prot proteins with that EC number.